MNXR122209: RXN-8267.c

Reaction: UDP (MNXM1102128) + quercetin 3-O-rhamnoside (MNXM163891) + H(+) (MNXM1) = UDP-beta-L-rhamnose (MNXM1104675) + quercetin (MNXM620)
Mass and charge balanced.
Compounds:
- UDP (MNXM1102128; chebi:58223), C9H11N2O12P2, charge -3, SMILES O=C1C=CN([C@@H]2O[C@H](COP(=O)([O-])OP(=O)([O-])[O-])[C@@H](O)[C@H]2O)C(=O)N1
- quercetin 3-O-rhamnoside (MNXM163891; metacycM:CPD-8013), C21H19O11, charge -1, SMILES C[C@@H]1O[C@H](OC2=C(C3=CC=C(O)C(O)=C3)OC3=C(C2=O)C(O)=CC([O-])=C3)[C@H](O)[C@H](O)[C@H]1O
- H(+) (MNXM1; mnx:PROTON), H, charge 1, SMILES [H+]
- UDP-beta-L-rhamnose (MNXM1104675; chebi:83836), C15H22N2O16P2, charge -2, SMILES C[C@@H]1O[C@H](OP(=O)([O-])OP(=O)([O-])OC[C@H]2O[C@@H](N3C=CC(=O)NC3=O)[C@H](O)[C@@H]2O)[C@H](O)[C@H](O)[C@H]1O
- quercetin (MNXM620; chebi:57694), C15H9O7, charge -1, SMILES O=C1C(O)=C(C2=CC(O)=C(O)C=C2)OC2=C1C(O)=CC([O-])=C2
EC numbers: 2.4.1; 2.4.1.-

The same reaction in each source database:
- MetaCyc RXN-8267: UDP-beta-L-rhamnose + quercetin => quercetin 3-O-rhamnoside + UDP + H+
- ModelSEED rxn24733 (RXN-8267.c): Quercetin + UDP-L-rhamnose = UDP + quercetin 3-O-rhamnoside
